# yfmP regulon

Organism: Bacillus subtilis subsp. subtilis str. 168
Source: Abasy Atlas

Repressed targets (2):
- yfmP (BSU07390), MerR family transcriptional regulator: weak evidence
- yfmO (BSU07400), MFS transporter: weak evidence

Regulator gene: BSU07390, transcriptional regulator (MerR family) of metal (copper) efflux transporter expression
